A drug

Properties:
  Formula: C26H29N5O2. C6H6O3S
  Exact mass: 601.2359
  Mol weight: 601.72

Efficacy:
  Antineoplastic, Receptor tyrosine kinase inhibitor

Targets:
  FLT3 (CD135)
  PDGFR

Pathways of the targets:
  MAPK signaling pathway (hsa04010)
  Pathways in cancer (hsa05200)

Interactions:
  Drug interaction

Class:
  Antineoplastic
  DG01918  Tyrosine kinase inhibitor
  DG01917  Receptor tyrosine kinase inhibitor

The drug described above: Crenolanib besylate (USAN)
KEGG drug D10103

Classification:
  Drug groups > Antineoplastic > DG01918  Tyrosine kinase inhibitor > DG01917  Receptor tyrosine kinase inhibitor > DG01361  Crenolanib
  Target-based classification of drugs > Protein kinases > Receptor tyrosine kinases (RTK) > PDGFR family > PDGFR
  Target-based classification of drugs > Protein kinases > Receptor tyrosine kinases (RTK) > PDGFR family > FLT3 (CD135)

Comment:
  angiogenesis inhibitor
  Chemical structure group: DG01361

Cross-references:
  CAS: 670220-93-6
  PubChem: 135626821
  LigandBox: D10103
